LGALS9C (Homo sapiens): relations recorded in Comparative Toxicogenomics Database

LGALS9C is affected by N(alpha)-methyl-L-tryptophan [PMID 31054353]; Resveratrol [PMID 23557933]; all-trans-retinoic acid [PMID 23830798]; benzo[a]pyrene [PMID 27901495]; calcitriol [PMID 21592394]; formaldehyde [PMID 28937961]; perfluorohexanesulfonic acid [PMID 25812627]; perfluorononanoic acid [PMID 25812627]; perfluorooctane-1-sulfonic acid [PMID 25812627]; perfluorooctanoic acid [PMID 25812627]; silicon dioxide [PMID 25895662]; testosterone [PMID 21592394]; triclosan [PMID 30510588].